Memory CD4+ cytotoxic T cells
Organism: Homo sapiens
Source: CellTypist, cell subtype

Members (8):
1. CD4, CTAG2, GZMA, GZMK, IGLV9-49, IL10, NDUFV1-DT, TRBV10-2